Networks linking genetic disorders to KEGG pathways colored by four separate MeSH terms
Pathway networks generated from human disease phenome. Ann G. Cirincione, et al. BMC Med Genomics. 2018;11(Suppl 3):75. PMC6156841, F5

Networks linking genetic disorders to KEGG pathways colored by four separate MeSH terms. Nodes represent KEGG pathways, connected through underlying links between common CUIs. Networks are colored by MeSH term, specifically Nervous System Diseases (a), Cardiovascular Diseases (b), Nutritional and Metabolic Diseases (c), and Immune System Diseases (d)
